4-(5-benzo(1,3)dioxol-5-yl-4-pyridin-2-yl-1H-imidazol-2-yl)benzamide (part 5 of 119)
Homo sapiens, Comparative Toxicogenomics Database, MeSH C459179

- [NOG protein co-treated with Valproic Acid co-treated with dorsomorphin co-treated with 4-(5-benzo(1,3)dioxol-5-yl-4-pyridin-2-yl-1H-imidazol-2-yl)benzamide] results in decreased expression of ANAPC16 mRNA (PMID 27188386)
- [NOG protein co-treated with entinostat co-treated with dorsomorphin co-treated with 4-(5-benzo(1,3)dioxol-5-yl-4-pyridin-2-yl-1H-imidazol-2-yl)benzamide] results in increased expression of ANG mRNA (PMID 27188386)
- [NOG protein co-treated with Panobinostat co-treated with dorsomorphin co-treated with 4-(5-benzo(1,3)dioxol-5-yl-4-pyridin-2-yl-1H-imidazol-2-yl)benzamide] results in increased expression of ANG mRNA (PMID 27188386)
- [NOG protein co-treated with Valproic Acid co-treated with dorsomorphin co-treated with 4-(5-benzo(1,3)dioxol-5-yl-4-pyridin-2-yl-1H-imidazol-2-yl)benzamide] results in increased expression of ANG mRNA (PMID 27188386)
- [NOG protein co-treated with belinostat co-treated with dorsomorphin co-treated with 4-(5-benzo(1,3)dioxol-5-yl-4-pyridin-2-yl-1H-imidazol-2-yl)benzamide] results in increased expression of ANGPT1 mRNA (PMID 27188386)
- [NOG protein co-treated with Panobinostat co-treated with dorsomorphin co-treated with 4-(5-benzo(1,3)dioxol-5-yl-4-pyridin-2-yl-1H-imidazol-2-yl)benzamide] results in increased expression of ANGPT1 mRNA (PMID 27188386)
- [NOG protein co-treated with Phenylmercuric Acetate co-treated with dorsomorphin co-treated with 4-(5-benzo(1,3)dioxol-5-yl-4-pyridin-2-yl-1H-imidazol-2-yl)benzamide] results in increased expression of ANGPT1 mRNA (PMID 27188386)
- [NOG protein co-treated with trichostatin A co-treated with dorsomorphin co-treated with 4-(5-benzo(1,3)dioxol-5-yl-4-pyridin-2-yl-1H-imidazol-2-yl)benzamide] results in increased expression of ANGPT1 mRNA (PMID 27188386)
- [NOG protein co-treated with Valproic Acid co-treated with dorsomorphin co-treated with 4-(5-benzo(1,3)dioxol-5-yl-4-pyridin-2-yl-1H-imidazol-2-yl)benzamide] results in increased expression of ANGPT1 mRNA (PMID 27188386)
- [NOG protein co-treated with Vorinostat co-treated with dorsomorphin co-treated with 4-(5-benzo(1,3)dioxol-5-yl-4-pyridin-2-yl-1H-imidazol-2-yl)benzamide] results in increased expression of ANGPT1 mRNA (PMID 27188386)
- [NOG protein co-treated with Panobinostat co-treated with dorsomorphin co-treated with 4-(5-benzo(1,3)dioxol-5-yl-4-pyridin-2-yl-1H-imidazol-2-yl)benzamide] results in increased expression of ANGPT2 mRNA (PMID 27188386)
- [NOG protein co-treated with Phenylmercuric Acetate co-treated with dorsomorphin co-treated with 4-(5-benzo(1,3)dioxol-5-yl-4-pyridin-2-yl-1H-imidazol-2-yl)benzamide] results in increased expression of ANGPT2 mRNA (PMID 27188386)
- [NOG protein co-treated with trichostatin A co-treated with dorsomorphin co-treated with 4-(5-benzo(1,3)dioxol-5-yl-4-pyridin-2-yl-1H-imidazol-2-yl)benzamide] results in increased expression of ANGPT2 mRNA (PMID 27188386)
- [NOG protein co-treated with Vorinostat co-treated with dorsomorphin co-treated with 4-(5-benzo(1,3)dioxol-5-yl-4-pyridin-2-yl-1H-imidazol-2-yl)benzamide] results in increased expression of ANGPT2 mRNA (PMID 27188386)
- [NOG protein co-treated with mercuric bromide co-treated with dorsomorphin co-treated with 4-(5-benzo(1,3)dioxol-5-yl-4-pyridin-2-yl-1H-imidazol-2-yl)benzamide] results in increased expression of ANK1 mRNA (PMID 27188386)
- [NOG protein co-treated with p-Chloromercuribenzoic Acid co-treated with dorsomorphin co-treated with 4-(5-benzo(1,3)dioxol-5-yl-4-pyridin-2-yl-1H-imidazol-2-yl)benzamide] results in increased expression of ANK1 mRNA (PMID 27188386)
- [NOG protein co-treated with Phenylmercuric Acetate co-treated with dorsomorphin co-treated with 4-(5-benzo(1,3)dioxol-5-yl-4-pyridin-2-yl-1H-imidazol-2-yl)benzamide] results in increased expression of ANK1 mRNA (PMID 27188386)
- [NOG protein co-treated with entinostat co-treated with dorsomorphin co-treated with 4-(5-benzo(1,3)dioxol-5-yl-4-pyridin-2-yl-1H-imidazol-2-yl)benzamide] results in increased expression of ANK2 mRNA (PMID 27188386)
- [NOG protein co-treated with Valproic Acid co-treated with dorsomorphin co-treated with 4-(5-benzo(1,3)dioxol-5-yl-4-pyridin-2-yl-1H-imidazol-2-yl)benzamide] results in decreased expression of ANK2 mRNA (PMID 27188386)
- [NOG protein co-treated with Phenylmercuric Acetate co-treated with dorsomorphin co-treated with 4-(5-benzo(1,3)dioxol-5-yl-4-pyridin-2-yl-1H-imidazol-2-yl)benzamide] results in increased expression of ANK3 mRNA (PMID 27188386)
- [NOG protein co-treated with trichostatin A co-treated with dorsomorphin co-treated with 4-(5-benzo(1,3)dioxol-5-yl-4-pyridin-2-yl-1H-imidazol-2-yl)benzamide] results in increased expression of ANK3 mRNA (PMID 27188386)
- [NOG protein co-treated with Valproic Acid co-treated with dorsomorphin co-treated with 4-(5-benzo(1,3)dioxol-5-yl-4-pyridin-2-yl-1H-imidazol-2-yl)benzamide] results in increased expression of ANK3 mRNA (PMID 27188386)
- [NOG protein co-treated with Phenylmercuric Acetate co-treated with dorsomorphin co-treated with 4-(5-benzo(1,3)dioxol-5-yl-4-pyridin-2-yl-1H-imidazol-2-yl)benzamide] results in decreased expression of ANKDD1A mRNA (PMID 27188386)
- [NOG protein co-treated with entinostat co-treated with dorsomorphin co-treated with 4-(5-benzo(1,3)dioxol-5-yl-4-pyridin-2-yl-1H-imidazol-2-yl)benzamide] results in increased expression of ANKEF1 mRNA (PMID 27188386)
- [NOG protein co-treated with Valproic Acid co-treated with dorsomorphin co-treated with 4-(5-benzo(1,3)dioxol-5-yl-4-pyridin-2-yl-1H-imidazol-2-yl)benzamide] results in increased expression of ANKEF1 mRNA (PMID 27188386)
- [LDN 193189 co-treated with 4-(5-benzo(1,3)dioxol-5-yl-4-pyridin-2-yl-1H-imidazol-2-yl)benzamide co-treated with FGF2 protein] results in increased expression of ANKFY1 protein (PMID 37664457)
- [NOG protein co-treated with entinostat co-treated with dorsomorphin co-treated with 4-(5-benzo(1,3)dioxol-5-yl-4-pyridin-2-yl-1H-imidazol-2-yl)benzamide] results in increased expression of ANKH mRNA (PMID 27188386)
- [NOG protein co-treated with Panobinostat co-treated with dorsomorphin co-treated with 4-(5-benzo(1,3)dioxol-5-yl-4-pyridin-2-yl-1H-imidazol-2-yl)benzamide] results in increased expression of ANKH mRNA (PMID 27188386)
- [NOG protein co-treated with trichostatin A co-treated with dorsomorphin co-treated with 4-(5-benzo(1,3)dioxol-5-yl-4-pyridin-2-yl-1H-imidazol-2-yl)benzamide] results in increased expression of ANKH mRNA (PMID 27188386)
- [NOG protein co-treated with Valproic Acid co-treated with dorsomorphin co-treated with 4-(5-benzo(1,3)dioxol-5-yl-4-pyridin-2-yl-1H-imidazol-2-yl)benzamide] results in increased expression of ANKH mRNA (PMID 27188386)
- [NOG protein co-treated with Phenylmercuric Acetate co-treated with dorsomorphin co-treated with 4-(5-benzo(1,3)dioxol-5-yl-4-pyridin-2-yl-1H-imidazol-2-yl)benzamide] results in decreased expression of ANKHD1 mRNA (PMID 27188386)
- [NOG protein co-treated with entinostat co-treated with dorsomorphin co-treated with 4-(5-benzo(1,3)dioxol-5-yl-4-pyridin-2-yl-1H-imidazol-2-yl)benzamide] results in increased expression of ANKLE1 mRNA (PMID 27188386)
- [NOG protein co-treated with Phenylmercuric Acetate co-treated with dorsomorphin co-treated with 4-(5-benzo(1,3)dioxol-5-yl-4-pyridin-2-yl-1H-imidazol-2-yl)benzamide] results in decreased expression of ANKLE1 mRNA (PMID 27188386)
- [NOG protein co-treated with trichostatin A co-treated with dorsomorphin co-treated with 4-(5-benzo(1,3)dioxol-5-yl-4-pyridin-2-yl-1H-imidazol-2-yl)benzamide] results in decreased expression of ANKMY2 mRNA (PMID 27188386)
- [NOG protein co-treated with Valproic Acid co-treated with dorsomorphin co-treated with 4-(5-benzo(1,3)dioxol-5-yl-4-pyridin-2-yl-1H-imidazol-2-yl)benzamide] results in decreased expression of ANKRA2 mRNA (PMID 27188386)
- [NOG protein co-treated with mercuric bromide co-treated with dorsomorphin co-treated with 4-(5-benzo(1,3)dioxol-5-yl-4-pyridin-2-yl-1H-imidazol-2-yl)benzamide] results in increased expression of ANKRD1 mRNA (PMID 27188386)
- [NOG protein co-treated with Panobinostat co-treated with dorsomorphin co-treated with 4-(5-benzo(1,3)dioxol-5-yl-4-pyridin-2-yl-1H-imidazol-2-yl)benzamide] results in increased expression of ANKRD1 mRNA (PMID 27188386)
- [NOG protein co-treated with p-Chloromercuribenzoic Acid co-treated with dorsomorphin co-treated with 4-(5-benzo(1,3)dioxol-5-yl-4-pyridin-2-yl-1H-imidazol-2-yl)benzamide] results in increased expression of ANKRD1 mRNA (PMID 27188386)
- [NOG protein co-treated with Phenylmercuric Acetate co-treated with dorsomorphin co-treated with 4-(5-benzo(1,3)dioxol-5-yl-4-pyridin-2-yl-1H-imidazol-2-yl)benzamide] results in increased expression of ANKRD1 mRNA (PMID 27188386)
- [NOG protein co-treated with trichostatin A co-treated with dorsomorphin co-treated with 4-(5-benzo(1,3)dioxol-5-yl-4-pyridin-2-yl-1H-imidazol-2-yl)benzamide] results in increased expression of ANKRD1 mRNA (PMID 27188386)
- [NOG protein co-treated with Valproic Acid co-treated with dorsomorphin co-treated with 4-(5-benzo(1,3)dioxol-5-yl-4-pyridin-2-yl-1H-imidazol-2-yl)benzamide] results in increased expression of ANKRD1 mRNA (PMID 27188386)
- [NOG protein co-treated with methylmercuric chloride co-treated with dorsomorphin co-treated with 4-(5-benzo(1,3)dioxol-5-yl-4-pyridin-2-yl-1H-imidazol-2-yl)benzamide] results in increased expression of ANKRD11 mRNA (PMID 27188386)
- [NOG protein co-treated with trichostatin A co-treated with dorsomorphin co-treated with 4-(5-benzo(1,3)dioxol-5-yl-4-pyridin-2-yl-1H-imidazol-2-yl)benzamide] results in decreased expression of ANKRD12 mRNA (PMID 27188386)
- [NOG protein co-treated with p-Chloromercuribenzoic Acid co-treated with dorsomorphin co-treated with 4-(5-benzo(1,3)dioxol-5-yl-4-pyridin-2-yl-1H-imidazol-2-yl)benzamide] results in decreased expression of ANKRD18A mRNA (PMID 27188386)
- [NOG protein co-treated with Phenylmercuric Acetate co-treated with dorsomorphin co-treated with 4-(5-benzo(1,3)dioxol-5-yl-4-pyridin-2-yl-1H-imidazol-2-yl)benzamide] results in increased expression of ANKRD18A mRNA (PMID 27188386)
- [NOG protein co-treated with Valproic Acid co-treated with dorsomorphin co-treated with 4-(5-benzo(1,3)dioxol-5-yl-4-pyridin-2-yl-1H-imidazol-2-yl)benzamide] results in increased expression of ANKRD18A mRNA (PMID 27188386)
- [NOG protein co-treated with Panobinostat co-treated with dorsomorphin co-treated with 4-(5-benzo(1,3)dioxol-5-yl-4-pyridin-2-yl-1H-imidazol-2-yl)benzamide] results in increased expression of ANKRD22 mRNA (PMID 27188386)
- [NOG protein co-treated with Phenylmercuric Acetate co-treated with dorsomorphin co-treated with 4-(5-benzo(1,3)dioxol-5-yl-4-pyridin-2-yl-1H-imidazol-2-yl)benzamide] results in increased expression of ANKRD22 mRNA (PMID 27188386)
- [NOG protein co-treated with Valproic Acid co-treated with dorsomorphin co-treated with 4-(5-benzo(1,3)dioxol-5-yl-4-pyridin-2-yl-1H-imidazol-2-yl)benzamide] results in increased expression of ANKRD22 mRNA (PMID 27188386)
- [NOG protein co-treated with p-Chloromercuribenzoic Acid co-treated with dorsomorphin co-treated with 4-(5-benzo(1,3)dioxol-5-yl-4-pyridin-2-yl-1H-imidazol-2-yl)benzamide] results in decreased expression of ANKRD26 mRNA (PMID 27188386)
- [NOG protein co-treated with entinostat co-treated with dorsomorphin co-treated with 4-(5-benzo(1,3)dioxol-5-yl-4-pyridin-2-yl-1H-imidazol-2-yl)benzamide] results in decreased expression of ANKRD28 mRNA (PMID 27188386)
- [NOG protein co-treated with mercuric bromide co-treated with dorsomorphin co-treated with 4-(5-benzo(1,3)dioxol-5-yl-4-pyridin-2-yl-1H-imidazol-2-yl)benzamide] results in increased expression of ANKRD33B mRNA (PMID 27188386)
- [NOG protein co-treated with Phenylmercuric Acetate co-treated with dorsomorphin co-treated with 4-(5-benzo(1,3)dioxol-5-yl-4-pyridin-2-yl-1H-imidazol-2-yl)benzamide] results in increased expression of ANKRD33B mRNA (PMID 27188386)
- [NOG protein co-treated with Phenylmercuric Acetate co-treated with dorsomorphin co-treated with 4-(5-benzo(1,3)dioxol-5-yl-4-pyridin-2-yl-1H-imidazol-2-yl)benzamide] results in decreased expression of ANKRD35 mRNA (PMID 27188386)
- [NOG protein co-treated with p-Chloromercuribenzoic Acid co-treated with dorsomorphin co-treated with 4-(5-benzo(1,3)dioxol-5-yl-4-pyridin-2-yl-1H-imidazol-2-yl)benzamide] results in increased expression of ANKRD36B mRNA (PMID 27188386)
- [NOG protein co-treated with Phenylmercuric Acetate co-treated with dorsomorphin co-treated with 4-(5-benzo(1,3)dioxol-5-yl-4-pyridin-2-yl-1H-imidazol-2-yl)benzamide] results in increased expression of ANKRD36B mRNA (PMID 27188386)
- [NOG protein co-treated with entinostat co-treated with dorsomorphin co-treated with 4-(5-benzo(1,3)dioxol-5-yl-4-pyridin-2-yl-1H-imidazol-2-yl)benzamide] results in decreased expression of ANKRD37 mRNA (PMID 27188386)
- [NOG protein co-treated with p-Chloromercuribenzoic Acid co-treated with dorsomorphin co-treated with 4-(5-benzo(1,3)dioxol-5-yl-4-pyridin-2-yl-1H-imidazol-2-yl)benzamide] results in decreased expression of ANKRD37 mRNA (PMID 27188386)
- [NOG protein co-treated with entinostat co-treated with dorsomorphin co-treated with 4-(5-benzo(1,3)dioxol-5-yl-4-pyridin-2-yl-1H-imidazol-2-yl)benzamide] results in decreased expression of ANKRD44 mRNA (PMID 27188386)
- [NOG protein co-treated with Valproic Acid co-treated with dorsomorphin co-treated with 4-(5-benzo(1,3)dioxol-5-yl-4-pyridin-2-yl-1H-imidazol-2-yl)benzamide] results in increased expression of ANKRD44 mRNA (PMID 27188386)
- [NOG protein co-treated with Phenylmercuric Acetate co-treated with dorsomorphin co-treated with 4-(5-benzo(1,3)dioxol-5-yl-4-pyridin-2-yl-1H-imidazol-2-yl)benzamide] results in decreased expression of ANKRD50 mRNA (PMID 27188386)
- [NOG protein co-treated with trichostatin A co-treated with dorsomorphin co-treated with 4-(5-benzo(1,3)dioxol-5-yl-4-pyridin-2-yl-1H-imidazol-2-yl)benzamide] results in decreased expression of ANKRD50 mRNA (PMID 27188386)
- [NOG protein co-treated with Valproic Acid co-treated with dorsomorphin co-treated with 4-(5-benzo(1,3)dioxol-5-yl-4-pyridin-2-yl-1H-imidazol-2-yl)benzamide] results in decreased expression of ANKRD50 mRNA (PMID 27188386)
- [NOG protein co-treated with Phenylmercuric Acetate co-treated with dorsomorphin co-treated with 4-(5-benzo(1,3)dioxol-5-yl-4-pyridin-2-yl-1H-imidazol-2-yl)benzamide] results in decreased expression of ANKRD6 mRNA (PMID 27188386)
- [NOG protein co-treated with trichostatin A co-treated with dorsomorphin co-treated with 4-(5-benzo(1,3)dioxol-5-yl-4-pyridin-2-yl-1H-imidazol-2-yl)benzamide] results in decreased expression of ANKRD6 mRNA (PMID 27188386)
- [NOG protein co-treated with Valproic Acid co-treated with dorsomorphin co-treated with 4-(5-benzo(1,3)dioxol-5-yl-4-pyridin-2-yl-1H-imidazol-2-yl)benzamide] results in decreased expression of ANKRD6 mRNA (PMID 27188386)
- [NOG protein co-treated with Phenylmercuric Acetate co-treated with dorsomorphin co-treated with 4-(5-benzo(1,3)dioxol-5-yl-4-pyridin-2-yl-1H-imidazol-2-yl)benzamide] results in decreased expression of ANKRD9 mRNA (PMID 27188386)
- [LDN 193189 co-treated with 4-(5-benzo(1,3)dioxol-5-yl-4-pyridin-2-yl-1H-imidazol-2-yl)benzamide co-treated with FGF2 protein] results in increased expression of ANKS1A protein (PMID 37664457)
- [NOG protein co-treated with belinostat co-treated with dorsomorphin co-treated with 4-(5-benzo(1,3)dioxol-5-yl-4-pyridin-2-yl-1H-imidazol-2-yl)benzamide] results in decreased expression of ANKS1B mRNA (PMID 27188386)
- [NOG protein co-treated with entinostat co-treated with dorsomorphin co-treated with 4-(5-benzo(1,3)dioxol-5-yl-4-pyridin-2-yl-1H-imidazol-2-yl)benzamide] results in decreased expression of ANKS1B mRNA (PMID 27188386)
- [NOG protein co-treated with Panobinostat co-treated with dorsomorphin co-treated with 4-(5-benzo(1,3)dioxol-5-yl-4-pyridin-2-yl-1H-imidazol-2-yl)benzamide] results in decreased expression of ANKS1B mRNA (PMID 27188386)
- [NOG protein co-treated with Phenylmercuric Acetate co-treated with dorsomorphin co-treated with 4-(5-benzo(1,3)dioxol-5-yl-4-pyridin-2-yl-1H-imidazol-2-yl)benzamide] results in increased expression of ANKS1B mRNA (PMID 27188386)
- [NOG protein co-treated with belinostat co-treated with dorsomorphin co-treated with 4-(5-benzo(1,3)dioxol-5-yl-4-pyridin-2-yl-1H-imidazol-2-yl)benzamide] results in increased expression of ANO3 mRNA (PMID 27188386)
- [NOG protein co-treated with entinostat co-treated with dorsomorphin co-treated with 4-(5-benzo(1,3)dioxol-5-yl-4-pyridin-2-yl-1H-imidazol-2-yl)benzamide] results in increased expression of ANO3 mRNA (PMID 27188386)
- [NOG protein co-treated with Panobinostat co-treated with dorsomorphin co-treated with 4-(5-benzo(1,3)dioxol-5-yl-4-pyridin-2-yl-1H-imidazol-2-yl)benzamide] results in increased expression of ANO3 mRNA (PMID 27188386)
- [NOG protein co-treated with Valproic Acid co-treated with dorsomorphin co-treated with 4-(5-benzo(1,3)dioxol-5-yl-4-pyridin-2-yl-1H-imidazol-2-yl)benzamide] results in increased expression of ANO3 mRNA (PMID 27188386)
- [NOG protein co-treated with Phenylmercuric Acetate co-treated with dorsomorphin co-treated with 4-(5-benzo(1,3)dioxol-5-yl-4-pyridin-2-yl-1H-imidazol-2-yl)benzamide] results in increased expression of ANO4 mRNA (PMID 27188386)
- [NOG protein co-treated with Valproic Acid co-treated with dorsomorphin co-treated with 4-(5-benzo(1,3)dioxol-5-yl-4-pyridin-2-yl-1H-imidazol-2-yl)benzamide] results in increased expression of ANO4 mRNA (PMID 27188386)
- [NOG protein co-treated with Phenylmercuric Acetate co-treated with dorsomorphin co-treated with 4-(5-benzo(1,3)dioxol-5-yl-4-pyridin-2-yl-1H-imidazol-2-yl)benzamide] results in decreased expression of ANO5 mRNA (PMID 27188386)
- [NOG protein co-treated with trichostatin A co-treated with dorsomorphin co-treated with 4-(5-benzo(1,3)dioxol-5-yl-4-pyridin-2-yl-1H-imidazol-2-yl)benzamide] results in decreased expression of ANO5 mRNA (PMID 27188386)
- [NOG protein co-treated with Phenylmercuric Acetate co-treated with dorsomorphin co-treated with 4-(5-benzo(1,3)dioxol-5-yl-4-pyridin-2-yl-1H-imidazol-2-yl)benzamide] results in increased expression of ANO6 mRNA (PMID 27188386)
- [NOG protein co-treated with Panobinostat co-treated with dorsomorphin co-treated with 4-(5-benzo(1,3)dioxol-5-yl-4-pyridin-2-yl-1H-imidazol-2-yl)benzamide] results in decreased expression of ANOS1 mRNA (PMID 27188386)
- [NOG protein co-treated with Phenylmercuric Acetate co-treated with dorsomorphin co-treated with 4-(5-benzo(1,3)dioxol-5-yl-4-pyridin-2-yl-1H-imidazol-2-yl)benzamide] results in decreased expression of ANOS1 mRNA (PMID 27188386)
- [NOG protein co-treated with trichostatin A co-treated with dorsomorphin co-treated with 4-(5-benzo(1,3)dioxol-5-yl-4-pyridin-2-yl-1H-imidazol-2-yl)benzamide] results in decreased expression of ANOS1 mRNA (PMID 27188386)
- [NOG protein co-treated with Valproic Acid co-treated with dorsomorphin co-treated with 4-(5-benzo(1,3)dioxol-5-yl-4-pyridin-2-yl-1H-imidazol-2-yl)benzamide] results in decreased expression of ANOS1 mRNA (PMID 27188386)
- [NOG protein co-treated with Vorinostat co-treated with dorsomorphin co-treated with 4-(5-benzo(1,3)dioxol-5-yl-4-pyridin-2-yl-1H-imidazol-2-yl)benzamide] results in decreased expression of ANOS1 mRNA (PMID 27188386)
- [LDN 193189 co-treated with 4-(5-benzo(1,3)dioxol-5-yl-4-pyridin-2-yl-1H-imidazol-2-yl)benzamide co-treated with FGF2 protein] results in increased expression of ANP32B protein (PMID 37664457)
- [LDN 193189 co-treated with 4-(5-benzo(1,3)dioxol-5-yl-4-pyridin-2-yl-1H-imidazol-2-yl)benzamide co-treated with FGF2 protein] results in increased expression of ANP32E protein (PMID 37664457)
- [NOG protein co-treated with methylmercuric chloride co-treated with dorsomorphin co-treated with 4-(5-benzo(1,3)dioxol-5-yl-4-pyridin-2-yl-1H-imidazol-2-yl)benzamide] results in increased expression of ANP32E mRNA (PMID 27188386)
- [NOG protein co-treated with entinostat co-treated with dorsomorphin co-treated with 4-(5-benzo(1,3)dioxol-5-yl-4-pyridin-2-yl-1H-imidazol-2-yl)benzamide] results in increased expression of ANTXR1 mRNA (PMID 27188386)
- [NOG protein co-treated with mercuric bromide co-treated with dorsomorphin co-treated with 4-(5-benzo(1,3)dioxol-5-yl-4-pyridin-2-yl-1H-imidazol-2-yl)benzamide] results in increased expression of ANTXR1 mRNA (PMID 27188386)
- [NOG protein co-treated with methylmercuric chloride co-treated with dorsomorphin co-treated with 4-(5-benzo(1,3)dioxol-5-yl-4-pyridin-2-yl-1H-imidazol-2-yl)benzamide] results in increased expression of ANTXR1 mRNA (PMID 27188386)
- [NOG protein co-treated with p-Chloromercuribenzoic Acid co-treated with dorsomorphin co-treated with 4-(5-benzo(1,3)dioxol-5-yl-4-pyridin-2-yl-1H-imidazol-2-yl)benzamide] results in increased expression of ANTXR1 mRNA (PMID 27188386)
- [NOG protein co-treated with Phenylmercuric Acetate co-treated with dorsomorphin co-treated with 4-(5-benzo(1,3)dioxol-5-yl-4-pyridin-2-yl-1H-imidazol-2-yl)benzamide] results in increased expression of ANTXR1 mRNA (PMID 27188386)
- [NOG protein co-treated with trichostatin A co-treated with dorsomorphin co-treated with 4-(5-benzo(1,3)dioxol-5-yl-4-pyridin-2-yl-1H-imidazol-2-yl)benzamide] results in increased expression of ANTXR1 mRNA (PMID 27188386)
- [NOG protein co-treated with entinostat co-treated with dorsomorphin co-treated with 4-(5-benzo(1,3)dioxol-5-yl-4-pyridin-2-yl-1H-imidazol-2-yl)benzamide] results in decreased expression of ANTXR2 mRNA (PMID 27188386)
- [LDN 193189 co-treated with 4-(5-benzo(1,3)dioxol-5-yl-4-pyridin-2-yl-1H-imidazol-2-yl)benzamide co-treated with EGF protein co-treated with FGF2 protein] results in increased expression of ANXA1 mRNA (PMID 34480604)
- [LDN 193189 co-treated with 4-(5-benzo(1,3)dioxol-5-yl-4-pyridin-2-yl-1H-imidazol-2-yl)benzamide co-treated with FGF2 protein] results in decreased expression of ANXA1 protein (PMID 37664457)
- [NOG protein co-treated with mercuric bromide co-treated with dorsomorphin co-treated with 4-(5-benzo(1,3)dioxol-5-yl-4-pyridin-2-yl-1H-imidazol-2-yl)benzamide] results in increased expression of ANXA1 mRNA (PMID 27188386)
- [NOG protein co-treated with p-Chloromercuribenzoic Acid co-treated with dorsomorphin co-treated with 4-(5-benzo(1,3)dioxol-5-yl-4-pyridin-2-yl-1H-imidazol-2-yl)benzamide] results in increased expression of ANXA1 mRNA (PMID 27188386)
- [NOG protein co-treated with Phenylmercuric Acetate co-treated with dorsomorphin co-treated with 4-(5-benzo(1,3)dioxol-5-yl-4-pyridin-2-yl-1H-imidazol-2-yl)benzamide] results in increased expression of ANXA1 mRNA (PMID 27188386)
- [NOG protein co-treated with trichostatin A co-treated with dorsomorphin co-treated with 4-(5-benzo(1,3)dioxol-5-yl-4-pyridin-2-yl-1H-imidazol-2-yl)benzamide] results in increased expression of ANXA1 mRNA (PMID 27188386)
- [NOG protein co-treated with Phenylmercuric Acetate co-treated with dorsomorphin co-treated with 4-(5-benzo(1,3)dioxol-5-yl-4-pyridin-2-yl-1H-imidazol-2-yl)benzamide] results in increased expression of ANXA11 mRNA (PMID 27188386)
- [NOG protein co-treated with Valproic Acid co-treated with dorsomorphin co-treated with 4-(5-benzo(1,3)dioxol-5-yl-4-pyridin-2-yl-1H-imidazol-2-yl)benzamide] results in increased expression of ANXA11 mRNA (PMID 27188386)
- [NOG protein co-treated with belinostat co-treated with dorsomorphin co-treated with 4-(5-benzo(1,3)dioxol-5-yl-4-pyridin-2-yl-1H-imidazol-2-yl)benzamide] results in increased expression of ANXA2 mRNA (PMID 27188386)
- [NOG protein co-treated with entinostat co-treated with dorsomorphin co-treated with 4-(5-benzo(1,3)dioxol-5-yl-4-pyridin-2-yl-1H-imidazol-2-yl)benzamide] results in increased expression of ANXA2 mRNA (PMID 27188386)
- [NOG protein co-treated with mercuric bromide co-treated with dorsomorphin co-treated with 4-(5-benzo(1,3)dioxol-5-yl-4-pyridin-2-yl-1H-imidazol-2-yl)benzamide] results in increased expression of ANXA2 mRNA (PMID 27188386)
- [NOG protein co-treated with Panobinostat co-treated with dorsomorphin co-treated with 4-(5-benzo(1,3)dioxol-5-yl-4-pyridin-2-yl-1H-imidazol-2-yl)benzamide] results in increased expression of ANXA2 mRNA (PMID 27188386)
- [NOG protein co-treated with p-Chloromercuribenzoic Acid co-treated with dorsomorphin co-treated with 4-(5-benzo(1,3)dioxol-5-yl-4-pyridin-2-yl-1H-imidazol-2-yl)benzamide] results in increased expression of ANXA2 mRNA (PMID 27188386)
- [NOG protein co-treated with Phenylmercuric Acetate co-treated with dorsomorphin co-treated with 4-(5-benzo(1,3)dioxol-5-yl-4-pyridin-2-yl-1H-imidazol-2-yl)benzamide] results in increased expression of ANXA2 mRNA (PMID 27188386)
- [NOG protein co-treated with trichostatin A co-treated with dorsomorphin co-treated with 4-(5-benzo(1,3)dioxol-5-yl-4-pyridin-2-yl-1H-imidazol-2-yl)benzamide] results in increased expression of ANXA2 mRNA (PMID 27188386)
- [NOG protein co-treated with Valproic Acid co-treated with dorsomorphin co-treated with 4-(5-benzo(1,3)dioxol-5-yl-4-pyridin-2-yl-1H-imidazol-2-yl)benzamide] results in increased expression of ANXA2 mRNA (PMID 27188386)
- [NOG protein co-treated with Vorinostat co-treated with dorsomorphin co-treated with 4-(5-benzo(1,3)dioxol-5-yl-4-pyridin-2-yl-1H-imidazol-2-yl)benzamide] results in increased expression of ANXA2 mRNA (PMID 27188386)
- [NOG protein co-treated with Phenylmercuric Acetate co-treated with dorsomorphin co-treated with 4-(5-benzo(1,3)dioxol-5-yl-4-pyridin-2-yl-1H-imidazol-2-yl)benzamide] results in increased expression of ANXA2P1 mRNA (PMID 27188386)
- [NOG protein co-treated with trichostatin A co-treated with dorsomorphin co-treated with 4-(5-benzo(1,3)dioxol-5-yl-4-pyridin-2-yl-1H-imidazol-2-yl)benzamide] results in increased expression of ANXA2P1 mRNA (PMID 27188386)
- [NOG protein co-treated with Vorinostat co-treated with dorsomorphin co-treated with 4-(5-benzo(1,3)dioxol-5-yl-4-pyridin-2-yl-1H-imidazol-2-yl)benzamide] results in increased expression of ANXA2P1 mRNA (PMID 27188386)
- [NOG protein co-treated with belinostat co-treated with dorsomorphin co-treated with 4-(5-benzo(1,3)dioxol-5-yl-4-pyridin-2-yl-1H-imidazol-2-yl)benzamide] results in increased expression of ANXA2P2 mRNA (PMID 27188386)
- [NOG protein co-treated with entinostat co-treated with dorsomorphin co-treated with 4-(5-benzo(1,3)dioxol-5-yl-4-pyridin-2-yl-1H-imidazol-2-yl)benzamide] results in increased expression of ANXA2P2 mRNA (PMID 27188386)
- [NOG protein co-treated with mercuric bromide co-treated with dorsomorphin co-treated with 4-(5-benzo(1,3)dioxol-5-yl-4-pyridin-2-yl-1H-imidazol-2-yl)benzamide] results in increased expression of ANXA2P2 mRNA (PMID 27188386)
- [NOG protein co-treated with Panobinostat co-treated with dorsomorphin co-treated with 4-(5-benzo(1,3)dioxol-5-yl-4-pyridin-2-yl-1H-imidazol-2-yl)benzamide] results in increased expression of ANXA2P2 mRNA (PMID 27188386)
- [NOG protein co-treated with p-Chloromercuribenzoic Acid co-treated with dorsomorphin co-treated with 4-(5-benzo(1,3)dioxol-5-yl-4-pyridin-2-yl-1H-imidazol-2-yl)benzamide] results in increased expression of ANXA2P2 mRNA (PMID 27188386)
- [NOG protein co-treated with Phenylmercuric Acetate co-treated with dorsomorphin co-treated with 4-(5-benzo(1,3)dioxol-5-yl-4-pyridin-2-yl-1H-imidazol-2-yl)benzamide] results in increased expression of ANXA2P2 mRNA (PMID 27188386)
- [NOG protein co-treated with trichostatin A co-treated with dorsomorphin co-treated with 4-(5-benzo(1,3)dioxol-5-yl-4-pyridin-2-yl-1H-imidazol-2-yl)benzamide] results in increased expression of ANXA2P2 mRNA (PMID 27188386)
- [NOG protein co-treated with Valproic Acid co-treated with dorsomorphin co-treated with 4-(5-benzo(1,3)dioxol-5-yl-4-pyridin-2-yl-1H-imidazol-2-yl)benzamide] results in increased expression of ANXA2P2 mRNA (PMID 27188386)
- [NOG protein co-treated with Vorinostat co-treated with dorsomorphin co-treated with 4-(5-benzo(1,3)dioxol-5-yl-4-pyridin-2-yl-1H-imidazol-2-yl)benzamide] results in increased expression of ANXA2P2 mRNA (PMID 27188386)
- [NOG protein co-treated with mercuric bromide co-treated with dorsomorphin co-treated with 4-(5-benzo(1,3)dioxol-5-yl-4-pyridin-2-yl-1H-imidazol-2-yl)benzamide] results in increased expression of ANXA2P3 mRNA (PMID 27188386)
- [NOG protein co-treated with Panobinostat co-treated with dorsomorphin co-treated with 4-(5-benzo(1,3)dioxol-5-yl-4-pyridin-2-yl-1H-imidazol-2-yl)benzamide] results in increased expression of ANXA2P3 mRNA (PMID 27188386)
- [NOG protein co-treated with Phenylmercuric Acetate co-treated with dorsomorphin co-treated with 4-(5-benzo(1,3)dioxol-5-yl-4-pyridin-2-yl-1H-imidazol-2-yl)benzamide] results in increased expression of ANXA2P3 mRNA (PMID 27188386)
- [NOG protein co-treated with trichostatin A co-treated with dorsomorphin co-treated with 4-(5-benzo(1,3)dioxol-5-yl-4-pyridin-2-yl-1H-imidazol-2-yl)benzamide] results in increased expression of ANXA2P3 mRNA (PMID 27188386)
- [NOG protein co-treated with Valproic Acid co-treated with dorsomorphin co-treated with 4-(5-benzo(1,3)dioxol-5-yl-4-pyridin-2-yl-1H-imidazol-2-yl)benzamide] results in increased expression of ANXA2P3 mRNA (PMID 27188386)
- [LDN 193189 co-treated with 4-(5-benzo(1,3)dioxol-5-yl-4-pyridin-2-yl-1H-imidazol-2-yl)benzamide co-treated with FGF2 protein] results in decreased expression of ANXA3 protein (PMID 37664457)
- [NOG protein co-treated with mercuric bromide co-treated with dorsomorphin co-treated with 4-(5-benzo(1,3)dioxol-5-yl-4-pyridin-2-yl-1H-imidazol-2-yl)benzamide] results in increased expression of ANXA3 mRNA (PMID 27188386)
- [NOG protein co-treated with Panobinostat co-treated with dorsomorphin co-treated with 4-(5-benzo(1,3)dioxol-5-yl-4-pyridin-2-yl-1H-imidazol-2-yl)benzamide] results in increased expression of ANXA3 mRNA (PMID 27188386)
